Crocetin dialdehyde
KEGG compound C19730
Also called: 8,8'-Diapocarotene-8,8'-dial

Properties
- Formula: C20H24O2
- Exact mass: 296.1776
- Mol weight: 296.40

Reactions
- Zeaxanthin + 2 Oxygen <=> Crocetin dialdehyde + 2 (3S)-3-Hydroxycyclocitral (R09603, EC 1.13.11.84)
- beta-Citraurin + Oxygen <=> Crocetin dialdehyde + (3S)-3-Hydroxycyclocitral (R10844, EC 1.13.11.84)
- Crocetin dialdehyde <=> Crocetin (R12135)

Pathways
- Biosynthesis of various plant secondary metabolites (map00999)
- Metabolic pathways (map01100)
- Biosynthesis of secondary metabolites (map01110)

Cross-references
- PubChem: 135626197
- KNApSAcK: C00023152
